DENND2C (Homo sapiens): relations recorded in Comparative Toxicogenomics Database
Gene-to-gene relations here were derived automatically, often by joining two papers through a shared chemical. They need not mean that one gene acts on the other.

DENND2C has its expression controlled by NOG [PMID 27188386].
DENND2C is affected by (+)-catechin [PMID 24763279]; (-)-epigallocatechin 3-gallate [PMID 22079256]; Arsenic [PMID 25304211]; CGP 52608 [PMID 28238834]; Copper [PMID 20971185]; Delta(9)-tetrahydrocannabinol [PMID 29691375]; Resveratrol [PMID 23557933]; aflatoxin B1 [PMID 27153756]; aldehyde [PMID 25014914]; all-trans-retinoic acid [PMID 33167477]; butanal [PMID 26079696]; cadmium atom [PMID 24376830]; copper(II) sulfate [PMID 19549813]; dorsomorphin [PMID 27188386]; entinostat [PMID 26272509, 27188386]; formaldehyde [PMID 20655997]; methylisothiazolinone [PMID 31629900]; p-chloromercuribenzoic acid [PMID 26272509, 27188386]; paracetamol [PMID 22230336]; pentanal [PMID 26079696]; phenylmercury acetate [PMID 26272509, 27188386]; potassium chromate [PMID 22079256]; propanal [PMID 26079696]; sunitinib [PMID 31533062]; temozolomide [PMID 31758290].
DENND2C is affected by trichostatin A [PMID 28542535]; urethane [PMID 28818685]; valproic acid [PMID 23179753, 24383497, 24935251, 26272509, 27188386, 28001369].
DENND2C is in a complex with RORA.